Rho GTPases and AD pathology
Rho GTPases as therapeutic targets in Alzheimer’s disease. Byron J. Aguilar, et al. Alzheimers Res Ther. 2017;9:97. PMC5732365, F1

Rho GTPases and AD pathology. a Amyloid precursor protein (APP) can undergo amyloidogenic (right) or non-amyloidogenic (left) processing. In the amyloidogenic pathway, β-secretase cleavage results in the formation of soluble APPβ (sAPPβ). Cleavage by γ-secretase forms β-amyloid (Aβ) and amyloid precursor protein intracellular domain (AICD). Accumulation of Aβ leads to amyloid plaque formation. Several studies have reported the activation loop between Aβ and Rho GTPases (green arrows). Activated Rac1 can increase APP production and promote the amyloidogenic pathway by modifying β-secretase selectivity for APP (green arrows). In the non-amyloidogenic pathway, α-secretase cleaves within the Aβ region, which results in the formation of sAPPα. Cleavage by γ-secretase forms the P3 peptide and AICD. Activation of Rac1 via the 5-HT4/cAMP/Epac/Rap/Rac1 signaling cascade promotes the formation of sAPPα (purple arrows). b RhoA activates ROCK that can phosphorylate tau (Thr245 and Ser409) leading to neurofibrillary tangle (NFT) and microtubule destabilization. 5-HT serotonin, cAMP cyclic adenosine monophosphate, Epac exchange proteins directly activated by cAMP, Rap1 Ras-proximate-1/Ras-related protein-1, RhoA Ras homolog gene family, member A, ROCK Rho-associated protein kinase

Possible Homo sapiens genes, matched automatically to the figure's text: RAC1, RHOA, APP, RHO
Possible Mus musculus genes, matched automatically to the figure's text: Rac1, Rhoa, App, Rho
